MIBiG BGC0003141: Albopeptide

Organism: Streptomyces albofaciens JCM 4342 (NCBI taxon 1306175)
Biosynthetic class: NRPS, Type I (release by hydrolysis (C3 catalyses the hydrolysis of the T3 bound intermediate to afford the final compound (no TE domain)) [doi:10.1002/anie.202012902])
Locus: PDCM01000002.1, positions 365359-377083. Evidence linking the locus to the compound: Heterologous expression [doi:10.1002/anie.202012902]; Enzymatic assays [doi:10.1002/anie.202012902]
Annotation: completeness complete, quality high, entry pending.

Compounds
- Albopeptide: C12H19N3O4, 269.1376 Da; class Linear; moieties NRPS with Dehydroalanine and dehydrobutyrine; SMILES C=C(NC(=O)[C@@H](N)C(C)C)C(=O)N/C(=C/C)C(=O)O; bioactivity: anti-Gram-positive at 2.98 micromolar; structure evidence: NMR [doi:10.1002/anie.202012902]; Mass spectrometry [doi:10.1002/anie.202012902]; Chemical derivatisation [doi:10.1002/anie.202012902]; Total synthesis [doi:10.1002/anie.202012902]

Genes, in cluster order
- CP973_22555 (KAA6212233.1): hypothetical protein
- CP973_22560 (KAA6212234.1): amino acid adenylation domain-containing protein. predicted role: biosynthetic; domain order AMP-binding - PCP - Condensation_DCL - AMP-binding - PCP - Condensation_DCL
- CP973_22565 (KAA6212235.1): amino acid adenylation domain-containing protein. predicted role: biosynthetic; domain order AMP-binding - PCP - Condensation_LCL

References: doi:10.1002/anie.202012902